cyp26b1 (ZFIN:ZDB-GENE-030131-2908)
GO-CAM causal activity model. Organism: Danio rerio.

Annotated activities:
- cyp26b1 acts causally upstream of or within retinoic acid catabolic process [PMID 18927155]
- cyp26b1 acts causally upstream of or within negative regulation of retinoic acid receptor signaling pathway [PMID 15661642]
- cyp26b1 acts causally upstream of or within coronal suture morphogenesis [PMID 22019272]
- cyp26b1 acts causally upstream of or within tendon formation [PMID 29227993]
- cyp26b1 acts causally upstream of or within bone morphogenesis [PMID 22019272]
- cyp26b1 acts causally upstream of or within cranial suture morphogenesis [PMID 22019272]
- cyp26b1 acts causally upstream of or within hindbrain development [PMID 17164423]
- cyp26b1 acts causally upstream of or within odontogenesis [PMID 25652838]
- cyp26b1 acts causally upstream of or within rhombomere 4 morphogenesis [PMID 17164423]
- cyp26b1 acts causally upstream of or within cartilage morphogenesis [PMID 22019272]
- cyp26b1 acts causally upstream of or within regulation of ossification [PMID 18927157]
- cyp26b1 acts causally upstream of or within head morphogenesis [PMID 22019272]
- cyp26b1 acts causally upstream of or within embryonic cranial skeleton morphogenesis [PMID 18927157]